The L-Alanine Exporter (AlaE) Family (TC 2.A.104)
=================================================

Transporter Classification Database family. Class 2: Electrochemical Potential-driven Transporters; subclass 2.A: Porters (uniporters, symporters, antiporters). Superfamily: Transporter-Opsin-G protein-coupled receptor (TOG) Superfamily.

The AlaE family is the same as the DUF1144 Family. A mutant that is hypersensitive to L-alanyl-L-alanine from a non-L-alanine-metabolizing E. coli strain lacked an inducible L-alanine export system and accumulates intracellular L-alanine with a reduction in the L-alanine export rate. When the mutant was used to clone genes that complement the dipeptide-hypersensitive phenotype, two uncharacterized genes, ygaW and ytfF, and two characterized genes, yddG and yeaS, were identified (Hori et al., 2011). Overexpression of each gene in the mutant resulted in a decrease in the intracellular L-alanine level and enhancement of the L-alanine export rate in the presence of the dipeptide, suggesting that their products function as exporters of L-alanine. Since ygaW exhibited the most striking impact on both the intra- and the extracellular L-alanine levels among the four genes identified, Hori et al. (2011) disrupted the ygaW gene in the non-L-alanine-metabolizing strain. The resulting isogenic mutant showed the same intra- and extracellular L-alanine levels as observed in the dipeptide-hypersensitive mutant obtained by chemical mutagenesis. When each gene was overexpressed in the wild-type strain, which does not intrinsically excrete alanine, only the ygaW gene conferred on the cells the ability to excrete alanine. In addition, expression of the ygaW gene was induced in the presence of the dipeptide. Thus, ygaW is likely to be the gene encoding the physiologically most relevant exporter for L-alanine in E. coli. AlaE forms homo-oligomers, and the GxxxG motif in the TMS4 region plays an essential role in AlaE activity but not in AlaE oligomer formation (Ihara et al. 2022).